L-arabinose degradation via L-arabinitol in Aspergillus fischeri (strain ATCC 1020 / DSM 3700 / CBS 544.65 / FGSC A1164 / JCM 1740 / NRRL 181 / WB 181) (Neosartorya fischeri)

Class: Carbohydrate degradation

Sub-pathway: D-xylulose 5-phosphate from L-arabinose (fungal route)
Step 4 of 5: Probable D-xylulose reductase A, gene xdhA, UniProt A1D9C9, EC 1.1.1.9
  xylitol + NAD(+) = D-xylulose + NADH + H(+) [RHEA:20433]
  Cofactors: Zn(2+)
  Function: Xylitol dehydrogenase which catalyzes the conversion of xylitol to D-xylulose. Xylose is a major component of hemicelluloses such as xylan. Most fungi utilize D-xylose via three enzymatic reactions, xylose reductase (XR), xylitol dehydrogenase (XDH), and xylulokinase, to form xylulose 5-phosphate, which enters pentose phosphate pathway (By similarity).
